Central Metabolism in Streptomyces albus J1074
Subsystem of Salb-GEM, a genome-scale metabolic model of Streptomyces albus J1074. It holds 4 reactions and 8 genes.
The model file names no subsystems; reactions are grouped by the subsystem or pathway that their identifiers have in BiGG, VMH, KEGG or MetaCyc, so a group may be only a fragment of its pathway.

1. Glycerol-3-phosphate dehydrogenase (G3PD), EC 1.1.5.3
   Flavin adenine dinucleotide oxidized + Glycerol 3-phosphate -> Dihydroxyacetone phosphate + Flavin adenine dinucleotide reduced  (cytoplasm)
   Genes: XNR_3809 or XNR_5167 or XNR_5833
   Note: Included by getModelFromHomology

2. isobutyryl-CoA mutase (irreversible) (IBTMr), EC 5.4.99.13
   Isobutyryl-CoA <-> Butanoyl-CoA  (cytoplasm)
   Genes: XNR_1417 or (XNR_4665 and XNR_3858) or XNR_1417 or (XNR_4665 and XNR_3858)
   Note: Included by getModelFromHomology

3. inositol 2-dehydrogenase (INS2D), EC 1.1.1.18
   myo-Inositol + Nicotinamide adenine dinucleotide <-> 2-Inosose + H+ + Nicotinamide adenine dinucleotide - reduced  (cytoplasm)
   Genes: XNR_0558
   Note: Included by getModelFromHomology

4. Pyruvate,phosphate dikinase (PPDK), EC 2.7.9.1
   ATP + Phosphate + Pyruvate <-> AMP + H+ + Phosphoenolpyruvate + Diphosphate  (cytoplasm)
   Genes: XNR_4449
   Note: Included by getModelFromHomology

Genes: XNR_3809, XNR_5167, XNR_5833, XNR_1417, XNR_4665, XNR_3858, XNR_0558, XNR_4449